A lipid-related gene of Rattus norvegicus (LIPID MAPS Proteome Database).

Similarity: Contains START domain
GO function: lipid binding (IEA)
Domains: START-like domain; START_lipid-bd_dom

The entry described above is Stard6, StAR-related lipid transfer (START) domain containing 6 (Rattus norvegicus).